(Gal)2 (Glc)2 (GlcNAc)2 (LFuc)2
KEGG glycan G05504

Properties
- Mass: 1365.3
- Composition: (Gal)2 (Glc)2 (GlcNAc)2 (LFuc)2

Cross-references
- CCSD
- GlyTouCan: G33448NZ
- JCGGDB: JCGG-STR011715
